EC 1.7.1.2: Nitrate reductase [NAD(P)H] (BRENDA)
Synonyms: Assimilatory NAD(P)H-nitrate reductase, Assimilatory nitrate reductase, EC 1.6.6.2, NAD(P)+:nitrate oxidoreductase, NAD(P)H bispecific nitrate reductase, NAD(P)H-nitrate reductase, NAD(P)H:nitrate reductase, NAD(P)H:nitrate-oxidoreductase, Nitrate reductase (NAD(P)H), Nitrate reductase (reduced nicotinamide adenine dinucleotide (phosphate)), Nitrate reductase NAD(P)H, Reductase, nitrate (reduced nicotinamide adenine dinucleotide (phosphate))
KEGG pathways: Microbial metabolism in diverse environments; Nitrogen metabolism
MetaCyc pathways: nitrate reduction II (assimilatory); nitrate reduction V (assimilatory)

Protein in Rhodotorula glutinis: studied in [Guerrero 1977, Guerrero 1981, Morozkina 2005]
Substrates and products in Rhodotorula glutinis: NAD(P)H + nitrate -> NAD(P)+ + nitrite + H2O (also reduction of ClO3-, K3Fe(CN)6, cytochrome c and 2,6-dichlorophenolindophenol with NADPH or NADH) [Guerrero 1977]; NAD(P)H + nitrate -> NAD(P)+ + nitrite + H2O (reduced methyl viologen) [Guerrero 1977]; NAD(P)H + nitrate -> NAD(P)+ + nitrite + H2O (other electron donors: combination of dithionite with flavin nucleotides or viologens) [Guerrero 1977]; nitrate + NADH + H+ <=> nitrite + NAD+ + H2O [Guerrero 1977]; NAD(P)H + nitrate -> NAD(P)+ + nitrite + H2O [Guerrero 1981]; nitrate + NAD(P)H -> nitrite + NAD(P)+ + H2O [Morozkina 2005]
Cofactors in Rhodotorula glutinis: cytochrome b557 (contains cytochrome b557) [Guerrero 1977]; FAD (complete reduction of cytochrome by NADPH takes place only when added FAD is present in the enzyme preparation before addition of NADPH) [Guerrero 1977]; NADH (at low nitrate concentration: more active with NADH) [Guerrero 1977]; NADH (at high nitrate concentration: more active with NADPH) [Guerrero 1977]; NADPH (at low nitrate concentration: more active with NADH) [Guerrero 1977]; NADPH (at high nitrate concentration: more active with NADPH) [Guerrero 1977]; cytochrome b557 (1 mol per mol of enzyme) [Guerrero 1981]; NAD(P)H [Morozkina 2005]
Metals and ions in Rhodotorula glutinis: Molybdenum (molybdoprotein) [Guerrero 1977]; Molybdenum (contains 0.177 mol of Mo per mol) [Morozkina 2005]
Inhibitors (-) in Rhodotorula glutinis: azide [Guerrero 1977]; Cyanate [Guerrero 1977]; cyanide [Guerrero 1977]; nitrite [Guerrero 1977]; p-chloromercuribenzoate [Guerrero 1977]; azide (at low concentration) [Morozkina 2005]; cyanide (at low concentration) [Morozkina 2005]; insensitive to 1 mM tungsten [Morozkina 2005]
Ki in Rhodotorula glutinis: 0.0094 mM for cyanide (at low concentration) [Morozkina 2005]; 0.044 mM for azide (at low concentration) [Morozkina 2005]
KM in Rhodotorula glutinis: 0.02 mM for NADPH [Guerrero 1977]; 0.125 mM for nitrate (cosubstrate NADPH) [Guerrero 1977]; 0.16 mM for NADH [Guerrero 1977]; 0.74 mM for nitrate (apparent KM) [Morozkina 2005]
Specific activity in Rhodotorula glutinis: 148.2 µmol/min/mg [Guerrero 1977]; 1.3 µmol/min/mg (after purification) [Morozkina 2005]
Subunits in Rhodotorula glutinis: dimer (2 * 118000, Rhodotorula glutinis, SDS-PAGE) [Guerrero 1977]; homodimer (2 * 65000, SDS-PAGE) [Morozkina 2005]
Molecular weight in Rhodotorula glutinis: 118000 Da (2 * 118000, Rhodotorula glutinis, SDS-PAGE) [Guerrero 1977]; 230000 Da (Rhodotorula glutinis, sucrose density gradient centrifugation, gel filtration) [Guerrero 1977]; 65000 Da (2 * 65000, SDS-PAGE) [Morozkina 2005]; 130000 Da (SDS-PAGE) [Morozkina 2005]
pH optimum in Rhodotorula glutinis: 7.5 [Guerrero 1977, Guerrero 1981]; 7 [Morozkina 2005]
pH range in Rhodotorula glutinis: 6.5-7.5 [Morozkina 2005]
Temperature optimum in Rhodotorula glutinis: 35-45 °C [Morozkina 2005]
Purification in Rhodotorula glutinis: DEAE-Toyopearl 650M column chromatography, Sephacryl S-200 gel filtration and DEAE-cellulose DE-52 column chromatography [Morozkina 2005]
Names used in Rhodotorula glutinis: NAD(P)H:nitrate-oxidoreductase [Morozkina 2005]

Protein in [Candida] nitratophila: studied in [Hipkin 1986, Hipkin 1989]
Substrates and products in [Candida] nitratophila: NAD(P)H + nitrate -> NAD(P)+ + nitrite + H2O [Hipkin 1986, Hipkin 1989]; nitrate + NADH + H+ <=> nitrite + NAD+ + H2O [Hipkin 1986]
Cofactors in [Candida] nitratophila: cytochrome b557 (contains cytochrome b557) [Hipkin 1986, Hipkin 1989]; FAD (maximum activity requires addition of flavin nucleotides, FAD more effective than FMN) [Hipkin 1986]; FMN (maximum activity requires addition of flavin nucleotides, FAD is more effective than FMN) [Hipkin 1986]; NADH (preincubation with NAD(P)H and CN- causes inactivation, preincubation with NAD(P)H activates) [Hipkin 1986]; NADH (utilizes both NADH and NADPH, more active with NADH) [Hipkin 1986, Hipkin 1989]; NADPH (utilizes both NADH and NADPH, more active with NADH) [Hipkin 1986, Hipkin 1989]; NADPH (preincubation with NAD(P)H and CN- causes inactivation, preincubation with NAD(P)H alone activates) [Hipkin 1986]; cytochrome b557 (1 molecule per subunit) [Hipkin 1989]
Metals and ions in [Candida] nitratophila: Molybdenum (molybdoprotein) [Hipkin 1989]; Molybdenum (contains one molecule of molybdenum per subunit) [Hipkin 1989]
Inhibitors (-) in [Candida] nitratophila: cyanide (preincubation with NAD(P)H and cyanide: inactivation) [Hipkin 1986]; NAD(P)H (preincubation with NAD(P)H alone: activation; preincubation with NAD(P)H and cyanide: inactivation) [Hipkin 1986]; p-chloromercuribenzoate [Hipkin 1986]
KM in [Candida] nitratophila: 0.017 mM for NADH [Hipkin 1986]; 0.03 mM for NADPH [Hipkin 1986]; 0.11 mM for nitrate (cosubstrate NADPH) [Hipkin 1986]; 0.12 mM for nitrate (cofactor NADH) [Hipkin 1986]
kcat in [Candida] nitratophila: above 6000 [Hipkin 1986]
Specific activity in [Candida] nitratophila: 217.4 µmol/min/mg [Hipkin 1986]
Subunits in [Candida] nitratophila: tetramer (4 * 95000, Candida nitratophila, SDS-PAGE) [Hipkin 1986]
Molecular weight in [Candida] nitratophila: 95000 Da (4 * 95000, Candida nitratophila, SDS-PAGE) [Hipkin 1986]; 365000 Da (Candida nitratophila, sedimentation equilibrium centrifugation) [Hipkin 1986]
pH optimum in [Candida] nitratophila: 7 [Hipkin 1989]
Stability in [Candida] nitratophila: Labile to dilution with protein-free buffer, 2.5 mg bovine serum albumin, stabilizes [Hipkin 1986]
Storage in [Candida] nitratophila: 4°C, 50% loss of activity after 7 days [Hipkin 1986]

Protein in Ankistrodesmus braunii: studied in [Marquez 1982, De La Rosa 1982, De La Rosa 1981, De La Rosa 1980, Guerrero 1981]
Substrates and products in Ankistrodesmus braunii: NAD(P)H + nitrate -> NAD(P)+ + nitrite + H2O [Marquez 1982, De La Rosa 1982, De La Rosa 1981, De La Rosa 1980, Guerrero 1981]
Cofactors in Ankistrodesmus braunii: FAD (structure of FAD binding site) [Marquez 1982]; FAD (prosthetic group) [De La Rosa 1982]; FAD (essential for NAD(P)H-dependent activity) [De La Rosa 1982]; FAD (enzyme contains 4 molecules of FAD) [De La Rosa 1981]; heme (enzyme contains 4 heme groups) [De La Rosa 1981]; heme (minimum of 4 molecules of heme per molecule of native enzyme) [De La Rosa 1980]; NADH (NADPH to NADH activity ratio is 1.8) [De La Rosa 1980]; NADPH (NADPH to NADH activity ratio is 1.8) [De La Rosa 1980]; cytochrome b557 (4 mol per mol of enzyme) [Guerrero 1981]
Metals and ions in Ankistrodesmus braunii: Molybdenum (enzyme contains 2 atoms of molybdenum) [De La Rosa 1981]
Inhibitors (-) in Ankistrodesmus braunii: p-hydroxymercuribenzoate [De La Rosa 1980]
KM in Ankistrodesmus braunii: 0.000004 mM for FAD (as a protector of NADH-cytochrome c reductase activity) [De La Rosa 1982]
kcat in Ankistrodesmus braunii: 470 s-1 for NADPH [De La Rosa 1980]
Specific activity in Ankistrodesmus braunii: 61.25 µmol/min/mg [De La Rosa 1980]; 72-80 µmol/min/mg [De La Rosa 1980]
Localisation in Ankistrodesmus braunii: soluble [De La Rosa 1982]
Subunits in Ankistrodesmus braunii: octamer (8 * 58750-59000, Ankistrodesmus braunii, SDS-PAGE) [De La Rosa 1981, De La Rosa 1980]
Molecular weight in Ankistrodesmus braunii: 460000-467400 Da (Ankistrodesmus braunii, gel filtration, density gradient centrifugation, disc gel electrophoresis, pore gradient electrophoresis, sucrose-density gradient centrifugation) [De La Rosa 1981, De La Rosa 1980]
pH optimum in Ankistrodesmus braunii: 7.5 [Guerrero 1981]

Protein in Chlorella variegata: studied in [Hipkin 1979]
Substrates and products in Chlorella variegata: NAD(P)H + nitrate -> NAD(P)+ + nitrite + H2O [Hipkin 1979]; nitrate + NADH + H+ <=> nitrite + NAD+ + H2O [Hipkin 1979]
Cofactors in Chlorella variegata: NADH [Hipkin 1979]; NADPH [Hipkin 1979]
Inhibitors (-) in Chlorella variegata: cyanide [Hipkin 1979]; NAD(P)H [Hipkin 1979]; p-chloromercuribenzoate (inhibition of diaphorase activity; NADH or NADPH protect) [Hipkin 1979]
KM in Chlorella variegata: 0.0115 mM for NADH [Hipkin 1979]; 0.0145 mM for NADPH [Hipkin 1979]; 0.13 mM for nitrate (cofactor NADH) [Hipkin 1979]; 0.14 mM for nitrate (cosubstrate NADPH) [Hipkin 1979]
Specific activity in Chlorella variegata: 0.718 µmol/min/mg (NADH-nitrate reductase) [Hipkin 1979]; 0.766 µmol/min/mg (NADPH-nitrate reductase) [Hipkin 1979]
pH optimum in Chlorella variegata: 7.4-7.7 [Hipkin 1979]
pH range in Chlorella variegata: 7.1-8.2 (at pH 7.1 and 8.2: about 50% of activity maximum) [Hipkin 1979]

Protein in Wickerhamomyces anomalus: studied in [Minagawa 1983, Minagawa 1985b]; ascomycetous yeast, enzyme exists in 2 interconvertible forms, active and inactive, depending on the state of the molybdenum center [Minagawa 1985a]
Natural substrates and products in Wickerhamomyces anomalus: NAD(P)H + nitrate -> ? (plays a role in first step of nitrate assimilation) [Minagawa 1985a]
Substrates and products in Wickerhamomyces anomalus: NAD(P)H + nitrate -> NAD(P)+ + nitrite + H2O [Minagawa 1983, Minagawa 1985a, Minagawa 1985b]; nitrate + NADH + H+ <=> nitrite + NAD+ + H2O [Minagawa 1983]
Cofactors in Wickerhamomyces anomalus: FAD (activation) [Minagawa 1983]; FMN (activation) [Minagawa 1983]; NADH (utilizes both NADH and NADPH, more active with NADH) [Minagawa 1983]; NADPH (utilizes both NADH and NADPH, more active with NADH) [Minagawa 1983]
Metals and ions in Wickerhamomyces anomalus: Molybdenum (molybdoprotein) [Minagawa 1983]
Inhibitors (-) in Wickerhamomyces anomalus: NAD(P)H (effect of temperature on inactivation; FAD enhances inactivation; hydroxyl radical is involved in in vitro irreversible inactivation) [Minagawa 1985a]
KM in Wickerhamomyces anomalus: 0.045 mM for NADPH [Minagawa 1983]; 0.1 mM for NADH [Minagawa 1983]
Localisation in Wickerhamomyces anomalus: not membrane-bound [Minagawa 1983]
Thermal stability in Wickerhamomyces anomalus: 30 °C (inactivation) [Minagawa 1983]

Protein in Triticale sp.: Triticum sativum x Secale cereale, winter triticale [Sempruch 2008]
Substrates and products in Triticale sp.: NAD(P)H + H+ + nitrate -> NAD(P)+ + nitrite + H2O [Sempruch 2008]; reduced methyl viologen + nitrate -> oxidized methyl viologen + nitrite + H2O [Sempruch 2008]
Cofactors in Triticale sp.: NAD(P)H (the enzyme is specific in relation to NADH as well as to NADPH although it shows lower specific activity in the presence of NADPH) [Sempruch 2008]
Specific activity in Triticale sp.: 0.0000013 µmol/min/mg (crude extract, using FMNH as electron donor, in 50 mM Tris-HCl buffer, pH 7.4, at 25°C) [Sempruch 2008]; 0.0000167 µmol/min/mg (crude extract, using methyl viologen as electron donor, in 0.1 mM potassium phosphate buffer, pH 7.7, at 25°C) [Sempruch 2008]; 0.000117 µmol/min/mg (crude extract, using NADPH as electron donor, in 0.1 mM potassium phosphate buffer, pH 7.5, at 25°C) [Sempruch 2008]; 0.000184 µmol/min/mg (crude extract, using NADH as electron donor, in 0.1 mM potassium phosphate buffer, pH 7.5, at 25°C) [Sempruch 2008]; 0.455 µmol/min/mg (after 2481.9fold purification, using NADH as electron donor, in 0.1 mM potassium phosphate buffer, pH 7.5, at 25°C) [Sempruch 2008]
Source tissue in Triticale sp.: seedling [Sempruch 2008]
Subunits in Triticale sp.: x * 190000, SDS-PAGE [Sempruch 2008]
Molecular weight in Triticale sp.: 190000 Da (SDS-PAGE) [Sempruch 2008]
Purification in Triticale sp.: ammonium sulfate precipitation and blue-dextran-Sepharose column chromatography [Sempruch 2008]

Protein in Aspergillus niger: studied in [Ferreyra 2004, Dziedzic 2003, Bhushan 2002]
Substrates and products in Aspergillus niger: NADPH + nitrate -> NADP+ + nitrite [Dziedzic 2003]; hexahydro-1,3,5-trinitro-1,3,5-triazine + NADPH -> hexahydro-1-nitroso-3,5-dinitro-1,3,5-triazine + NADP+ (product: hexahydro-1-nitroso-3,5-dinitro-1,3,5-triazine is the first reduced product formed by a two-electron reduction mechanism. Subsequent reduction of hexahydro-1-nitroso-3,5-dinitro-1,3,5-triazine followed by rapid ring cleavage gives methylenedinitramine which in turn decomposes in water to N2O, NH4+ and HCHO) [Bhushan 2002]
Cofactors in Aspergillus niger: NADPH [Dziedzic 2003, Bhushan 2002]
pH optimum in Aspergillus niger: 7 (biotransformation of hexahydro-1,3,5-trinitro-1,3,5-triazine) [Bhushan 2002]
Temperature optimum in Aspergillus niger: 30 °C (biotransformation of hexahydro-1,3,5-trinitro-1,3,5-triazine) [Bhushan 2002]
Application in Aspergillus niger: analysis (the amperometric nitrate reductase-phenosafranin bioelectrode is very convenient for the determination of nitrate in river water) [Ferreyra 2004]; analysis (enzymatic reduction as a method for NO3- determination in expired breath condensate as a way of monitoring inflammation and oxidative stress in the lungs) [Dziedzic 2003]; environmental protection (hexahydro-1,3,5-trinitro-1,3,5-triazine is widely used for military and commercial purposes due to its high explosive properties. Hexahydro-1,3,5-trinitro-1,3,5-triazine and its degradation products are toxic, mutagenic and carcinogenic to humans and other biological systems. The biotransformation of hexahydro-1,3,5-trinitro-1,3,5-triazine by NAD(P)H nitrate reductase from Aspergillus niger under anaerobic conditions) [Bhushan 2002]

Protein in Chlamydomonas reinhardtii: mutant 305; complementation from mutants; mutant 104 [Fernandez 1981]; studied in [Cordoba 1985]
Substrates and products in Chlamydomonas reinhardtii: NAD(P)H + nitrate -> NAD(P)+ + nitrite + H2O [Fernandez 1981, Cordoba 1985]
Metals and ions in Chlamydomonas reinhardtii: Molybdenum (molybdoprotein) [Fernandez 1981]
Inhibitors (-) in Chlamydomonas reinhardtii: NAD(P)H (in vitro an active diaphorase moiety is required for inactivation by reduced pyridine nucleotides, in vivo the absence of nitrate rather than the presence of ammonium is the triggering event for inactivation) [Cordoba 1985]
Localisation in Chlamydomonas reinhardtii: soluble [Fernandez 1981]
pH optimum in Chlamydomonas reinhardtii: 7 [Fernandez 1981]

Protein in Cyanidium caldarium: alga [Rigano 1971]
Substrates and products in Cyanidium caldarium: NAD(P)H + nitrate -> NAD(P)+ + nitrite + H2O [Rigano 1971]
pH optimum in Cyanidium caldarium: 7.8-8.2 [Rigano 1971]
pH range in Cyanidium caldarium: 7-9 (at pH 7 and 9: about 60% of activity maximum) [Rigano 1971]
Thermal stability in Cyanidium caldarium: heat activation of benzyl viologen:nitrate reductase activity [Rigano 1971]; 60 °C (3 min, complete loss of NADPH-nitrate reductase activity) [Rigano 1971]

Protein in Komagataella pastoris: studied in [Eckardt 2005]
Substrates and products in Komagataella pastoris: nitrate + NAD(P)H -> nitrite + NAD(P)+ + H2O [Eckardt 2005]
Cofactors in Komagataella pastoris: FAD [Eckardt 2005]; NAD(P)H [Eckardt 2005]
Metals and ions in Komagataella pastoris: Molybdenum [Eckardt 2005]
Names used in Komagataella pastoris: NAD(P)H:nitrate reductase [Eckardt 2005]

Protein in Hordeum vulgare: barley, mutant nar la [Harker 1986]
Substrates and products in Hordeum vulgare: NAD(P)H + nitrate -> NAD(P)+ + nitrite + H2O [Harker 1986]
Inhibitors (-) in Hordeum vulgare: Dithionite [Harker 1986]; NAD(P)H [Harker 1986]
Purification in Hordeum vulgare: partial [Harker 1986]

Protein in Glycine max: contains EC 1.6.6.1 and EC 1.6.6.2 [Streit 1985]; NADH:nitrate oxidoreductase is more active in young cotyledons, as cotyledons age NAD(P)H:nitrate oxidoreductase becomes more active [Orihuel-Iranzo 1980]
Substrates and products in Glycine max: NAD(P)H + nitrate -> NAD(P)+ + nitrite + H2O [Streit 1985, Orihuel-Iranzo 1980]
Source tissue in Glycine max: cotyledon [Orihuel-Iranzo 1980]

Protein in Sphagnum squarrosum: studied in [Deising 1987]
Substrates and products in Sphagnum squarrosum: NAD(P)H + nitrate -> NAD(P)+ + nitrite + H2O (FMNH2) [Deising 1987]; NAD(P)H + nitrate -> NAD(P)+ + nitrite + H2O (reduced methyl viologen) [Deising 1987]

Protein in Chlorolobion braunii: studied in [Lopez-Ruiz 1985]
Substrates and products in Chlorolobion braunii: NAD(P)H + nitrate -> NAD(P)+ + nitrite + H2O [Lopez-Ruiz 1985]
Localisation in Chlorolobion braunii: chloroplast (specifically located in the pyrenoid region of chloroplast) [Lopez-Ruiz 1985]

Protein in Brassica juncea: studied in [Ahmad 2003]
Source tissue in Brassica juncea: leaf (activity is maximal at early stages of growth, 30 days after sowing, then reaching to almost zero at 90 days after sowing) [Ahmad 2003]
Names used in Brassica juncea: NAD(P)H:nitrate reductase [Ahmad 2003]

Protein in Mycolicibacterium smegmatis: studied in [Tan 2021]
Localisation in Mycolicibacterium smegmatis: cytoplasm [Tan 2021]
Application in Mycolicibacterium smegmatis: analysis (measuring in vitro nitrate reductase activity of assimilatory nitrate reductase enzymes from Mycolicibacterium smegmatis crude extract using both physiological and non-physiological electron donors. Product nitrite is converted to a water soluble red azo dye using sulfanilic acid and N-(1-naphthyl)ethylenediamine) [Tan 2021]

Protein in Solanum lycopersicum: studied in [Bulle 2020]
Source tissue in Solanum lycopersicum: leaf [Bulle 2020]
Application in Solanum lycopersicum: analysis (detailed protocol for measuring relative nitrate reductase enzyme activity of tomato crude extracts. Product nitrite is converted to a water soluble red azo dye using sulfanilic acid and N-(1-naphthyl)ethylenediamine) [Bulle 2020]

Protein in Sphagnum cuspidatum / Sphagnum fallax / Sphagnum fimbriatum / Sphagnum magellanicum / Sphagnum molle / Sphagnum palustre / Sphagnum papillosum / Sphagnum rubellum / Sphagnum subnitens / Sphagnum subsecundum: studied in [Deising 1987]
Substrates and products in Sphagnum cuspidatum / Sphagnum fallax / Sphagnum fimbriatum / Sphagnum magellanicum / Sphagnum molle / Sphagnum palustre / Sphagnum papillosum / Sphagnum rubellum / Sphagnum subnitens / Sphagnum subsecundum: NAD(P)H + nitrate -> NAD(P)+ + nitrite + H2O (FMNH2) [Deising 1987]

Protein in Pseudomonas putida: narB (Q9KJ87) [EBERL 2000]
Names used in Pseudomonas putida: Assimilatory nitrate reductase [EBERL 2000]

Protein in Pseudomonas putida KT 2240: narB (Q9KJ87) [EBERL 2000]

References:
[Hipkin 1986] Hipkin, C.R.; Ali, A.H.; Cannons, A. Structure and properties of assimilatory nitrate reductase from the yeast Candida nitratophila (1986), J. Gen. Microbiol., 132, 1997-2003.
[Deising 1987] Deising, H. Nitrate reductase from Sphagnum species: isolation, in vitro assays and partial purification (1987), Z. Naturforsch. C, 42, 653-656.
[Hipkin 1989] Hipkin, C.R.; Kau, D.A.; Cannons, A.C.; Jones, D.H.; Gallon, J.R.; Kay, C.J.; Barber, M.J.; Solomonson, L.P. Physical and chemical properties of nitrate reductase from Candida nitratophila (1989), Biochem. Soc. Trans., 17, 928-929.
[Minagawa 1983] Minagawa, N.; Yoshimoto, A. Assimilatory nitrate reductase of Hansenula anomala: its electron donors and cellular distribution (1983), Agric. Biol. Chem., 47, 125-127.
[Minagawa 1985a] Minagawa, N.; Yoshimoto, A. The in vivo inactivation and reactivation of assimilatory nitrate reductase in Hansenula anomala (1985), Agric. Biol. Chem., 49, 2217-2219.
[Minagawa 1985b] Minagawa, N.; Yoshimoto, A. The in vitro irreversible inactivation by NAD(P)H of assimilatory nitrate reductase from Hansenula anomala (1985), Agric. Biol. Chem., 49, 2213-2215.
[Hipkin 1979] Hipkin, C.R.; Al-Bassam, B.A.; Syrett, P.J. Pyridine nucleotide specificity and other properties of purified nitrate reductase from Chlorella variegata (1979), Planta, 144, 137-141.
[Fernandez 1981] Fernandez, E.; Cardenas, J. In vitro complementation of assimilatory NAD(P)H-nitrate reductase from mutants of Chlamydomonas reinhardii (1981), Biochim. Biophys. Acta, 657, 1-12.
[Cordoba 1985] Cordoba, F.; Cardenas, J.; Fenandez, E. Role of the diaphorase moiety on the reversible inactivation of the Chlamydomonas reinhardii nitrate reductase complex (1985), Biochim. Biophys. Acta, 827, 8-13.
[Streit 1985] Streit, L.; Nelson, R.S.; Harper, J.E. Nitrate reductases from wild-type and nr1-mutant soybean (Glycine max L. merr.) leaves (1985), Plant Physiol., 78, 80-84.
[Orihuel-Iranzo 1980] Orihuel-Iranzo, B.; Campbell, W.H. Development of NAD(P)H: and NADH:nitrate reductase activities in soybean cotyledons (1980), Plant Physiol., 65, 595-599.
[Guerrero 1977] Guerrero, M.G.; Gutierrez, M. Purification and properties of the NAD(P)H:nitrate reductase of the yeast Rhodotorula glutinis (1977), Biochim. Biophys. Acta, 482, 272-285.
[Rigano 1971] Rigano, C. Studies on nitrate reductase from Cyanidium caldarium (1971), Arch. Mikrobiol., 76, 265-276.
[Harker 1986] Harker, A.R.; Narayanan, K.R.; Warner, R.L.; Kleinhofs, A. NAD(P)H bispecific nitrate reductase in barley leaves: partial purification and characterization (1986), Phytochemistry, 25, 1275-1279.
[Lopez-Ruiz 1985] Lopez-Ruiz, A.; Roldan, J.M.; Verbelen, J.P.; Diez, J. Nitrate reductase of green algae is located in the pyrenoid (1985), Plant Physiol., 78, 614-618.
[Marquez 1982] Marquez, A.J.; De La Rosa, M.A.; Vega, J.M. Studies by affinity chromatography on the NAD(P)H and FAD sites of nitrate reductase from Ankistrodesmus braunii (1982), J. Chromatogr., 235, 435-443.
[De La Rosa 1982] De La Rosa, M.A.; Marquez, A.J.; Vega, J.M. Dissociation of FAD from the NAD(P)H-nitrate reductase complex from Ankistrodesmus braunii and role of flavin in catalysis (1982), Z. Naturforsch. C, 37, 24-30.
[De La Rosa 1981] De La Rosa, M.A.; Vega, J.M.; Zumft, W.G. Composition and structure of assimilatory nitrate reductase from Ankistrodesmus braunii (1981), J. Biol. Chem., 256, 5814-5819.
[De La Rosa 1980] De La Rosa, M.A.; Diez, J.; Vega, J.M.; Losada, M. Purification and properties of assimilatory nitrate reductase [NAD(P)H] from Ankistrodesmus braunii (1980), Eur. J. Biochem., 106, 249-256.
[Guerrero 1981] Guerrero, M.G.; Vega, J.M.; Losada, M. The assimilatory nitrate-reducing system and its regulation (1981), Annu. Rev. Plant Physiol., 32, 169-204.
[Ferreyra 2004] Ferreyra, N.F.; Solis, V.M. An amperometric nitrate reductase-phenosafranin electrode: kinetic aspects and analytical applications (2004), Bioelectrochemistry, 64, 61-70.
[Ahmad 2003] Ahmad, A.; Khan, I.; Abrol, Y.P.; Abdin, M.Z. Relationship between soil nitrate content and activities of NADH: and NAD(P)H:nitrate reductases in Indian mustard (2003), Biol. Plant., 46, 295-296.
[Dziedzic 2003] Dziedzic, B.; Mazanowska-Gajdowicz, J.; Walczewska, A.; Sarniak, A.; Nowak, D. Comparison of cadmium and enzyme-catalyzed nitrate reduction for determination of NO2-/NO3- in breath condensate (2003), Clin. Chim. Acta, 335, 65-74.
[Bhushan 2002] Bhushan, B.; Halasz, A.; Spain, J.; Thiboutot, S.; Ampleman, G.; Hawari, J. Biotransformation of hexahydro-1,3,5-trinitro-1,3,5-triazine catalyzed by a NAD(P)H: nitrate oxidoreductase from Aspergillus niger (2002), Environ. Sci. Technol., 36, 3104-3108.
[Morozkina 2005] Morozkina, E.V.; Nosikov, A.N.; Zvyagilskaya, R.A.; Lvov, N.P. Isolation, purification, and characterization of nitrate reductase from a salt-tolerant Rhodotorula glutinis yeast strain grown in the presence of tungsten (2005), Biochemistry (Moscow), 70, 809-814.
[Eckardt 2005] Eckardt, N.A. Moco mojo: Crystal structure reveals essential features of eukaryotic assimilatory nitrate reduction (2005), Plant Cell, 17, 1029-1031.
[EBERL 2000] EBERL, L.; AMMENDOLA, A.; ROTHBALLER, M.H.; GIVSKOV, M.; STERNBERG, C.; KILSTRUP, M.; SCHLEIFER, K.H.; MOLIN, S. Inactivation of gltB abolishes expression of the assimilatory nitrate reductase gene (nasB) in Pseudomonas putida KT2442 (2000), J. Bacteriol., 182, 3368-3376.
[Sempruch 2008] Sempruch, C.; Ciepiela, A.; Sprawka, I.; Chrzanowski, G. Purification and some physiochemical properties of nitrate reductase isolated from winter triticale seedlings (2008), Electron. J. Pol. Agric. Univ., 11, 1-1.
[Tan 2021] Tan, W.; Shao, Z.; Zhao, G. In vitro nitrate reductase activity assay of Mycolicibacterium smegmatis crude extract (2021), Bio Protoc., 11, e4098 .
[Bulle 2020] Bulle, M.; Kishorekumar, R.; Pathak, P.; Wany, A.; Gupta, K. Measurement of nitrate reductase activity in tomato (Solanum lycopersicum L.) leaves under different conditions (2020), Methods Mol. Biol., 2057, 27-35 .